Ligand: pamiparib
Type: synthetic organic, approved drug

Targets:
poly(ADP-ribose) polymerase 1 [PARP1] (inhibitor, inhibition; pIC50 8.9; human; PMID 33264017)
poly(ADP-ribose) polymerase 2 [PARP2] (inhibitor, inhibition; pIC50 9.1; human; PMID 33264017)